# ROMERO_SOM2_DN

Organism: Arabidopsis thaliana
Source: PlantGSEA

SOM2-down (TableS4 PubmedID:18545680)

Viruses adapt to their hosts by evading defense mechanisms and taking over cellular metabolism for their own benefit. Alterations in cell metabolism as well as side-effects of antiviral responses contribute to symptoms development and virulence. Sometimes, a virus may spill over from its usual host species into a novel one, where usually will fail to successfully infect and further transmit to new host. However, in some cases, the virus transmits and persists after fixing beneficial mutations that allow for a better exploitation of the new host. This situation would represent a case for a new emerging virus. Here we report results from an evolution experiment in which a plant virus was allowed to infect and evolve on a na?ve host. After 17 serial passages, the viral genome has accumulated only five changes, three of which were non-synonymous. An amino acid substitution in the viral VPg protein was responsible for the appearance of symptoms, whereas one substitution in the viral P3 protein the epistatically contributed to exacerbate severity. DNA microarray analyses show that the evolved and ancestral viruses affect the global patterns of host gene expression in radically different ways. A major difference is that genes involved in stress and pathogen response are not activated upon infection with the evolved virus, suggesting that selection has favored viral strategies to escape from host defenses

Genes (213):
AT5G04020, AT1G19380, ABCC3, XBAT34, AT1G51090, GA2OX6, AT5G52760, PID, AT2G23680, CPK1, AT2G24600, WRKY53, AT5G36925, AT4G02550, AT1G61667, LTI78, MYB15, TCH4, AT3G29000, AtIPCS1, OPCL1, RLP23, AT1G66180, AT1G07135, AT2G41905,
AT1G61640, CPK4, CPK6, AT2G20142, CAF1a, ERD6, RALFL8, TCH3, AT1G24140, ERF104, RLP37, EFR, AT5G39670, AT1G63830, RDUF1, ADS2, SOBIR1, RNS1, IGMT4, AT4G31000, AT4G15975, MSRB9, GH3.3, GILP, PDX1.2,
AtIPCS2, AT1G55210, APK2A, CRT3, MPK11, WRKY40, GATL6, AOC3, RING1, BAP1, AT2G41330, AT1G69840, AT3G09440, XTH18, ERF11, AT5G11000, FH4, MYB51, ERF5, CYS2, LRR XI-23, SEX4, Hsp81.4, AT3G60540, EXO70B2,
PP2-A5, AT3G07820, AMT2, ERF4, CRK7, AT3G10300, AT1G53440, AT1G19020, RALFL9, AT5G46295, AT5G08240, NDR1, PP2-B13, SAL2, SOB5, CAM3, AGP15, AT2G26440, SUC1, AT2G18210, RLP34, CRK11, DIC2, AT1G05575, AT3G50900,
HSP81-2, AT4G11000, AT3G51660, AT3G51670, AT2G25735, TIP, UCP5, PBP1, AT1G11960, CPK29, AT4G27280, RDUF2, EDA39, LECRKA4.1, AT2G32030, HSP81-3, AT5G54710, AT4G29520, AT1G58420, AT4G08850, CZF1, ARCK1, AT4G30650, PRX52, CP1,
EXL5, AT2G43620, AT5G51190, AT5G28630, COR15A, AT2G23120, AT1G65845, ADR1-L1, AT1G66080, AT2G04495, AT4G21570, KLCR2, AT3G04640, AT5G41740, AT5G52740, DAR3, AT3G53990, PDIL2-2, AT3G15356, AT3G12830, AT4G36500, TAT3, WRKY46, AT3G13560, AT4G08555,
AT5G35735, AT5G25440, S6K2, AT3G55840, AT4G38560, PAD4, ADT4, AT2G32130, APS3, PUB24, AT1G59860, BCS1, CAM2, EXO, CML37, HSFA8, AT4G23610, AT1G78410, ERF2, AT3G25600, PFA-DSP3, PUP18, SAG101, AT3G04210, GATL10,
IDA, AT4G16500, BON1, RHL41, EDS16, AT1G09932, ZF1, PEN3, AT5G05300, AT1G24909, AT3G44630, AGP10, AT3G09870, BME3, AT2G41835, AT1G06830, AT4G22530, SIB1, AT3G57450, CSD2, AT1G72900, AT1G61470, FLOT1, CNI1, ERD7,
AGK2, AT4G03450, CPK28, AT1G27330, VSR6, AT5G60800, STZ, AT5G64120, PR5, AT1G72950, AT4G28400, AT3G02840, AT3G10930

Authors: Liming Lai and Xijin Ge
Collection: Literature
